NTNG1 (Homo sapiens): relations recorded in Comparative Toxicogenomics Database
This database curates links between chemicals and genes. Its gene-to-gene pairs are inferred by rule, often only because both genes are linked to the same chemical, so the cited papers may not show a direct effect.

NTNG1 has its expression controlled by TGFB1 [PMID 30165855].
NTNG1 is affected by 17beta-estradiol [PMID 23019147, 30165855, 31614463]; 2-palmitoylglycerol [PMID 37199045]; CGP 52608 [PMID 28238834]; Resveratrol [PMID 23557933]; S-(1,2-dichlorovinyl)-L-cysteine [PMID 35811015]; aflatoxin B1 [PMID 27153756]; aristolochic acid A [PMID 33212167]; benzo[a]pyrene [PMID 27901495]; copper(II) sulfate [PMID 19549813]; cytarabine [PMID 21198554]; methylarsonous acid [PMID 20886546, 23487506]; silicon dioxide [PMID 25351596]; temozolomide [PMID 31758290]; thapsigargin [PMID 22378314]; valproic acid [PMID 23179753]; vorinostat [PMID 27188386]; zoledronic acid [PMID 24714768].
NTNG1 is in a complex with RORA.